# 1-carboxyvinyl carboxyphosphonate phosphorylmutase (decarboxylating)
KEGG reaction R05165

Equation:
1-Carboxyvinyl carboxyphosphonate <=> 3-(Hydrohydroxyphosphoryl)pyruvate + CO2

Compounds:
- CO2 (C00011, CO2)
- 1-Carboxyvinyl carboxyphosphonate (C06367, C4H5O7P)
- 3-(Hydrohydroxyphosphoryl)pyruvate (C06368, C3H5O5P)

Substrate-product pairs:
- 1-Carboxyvinyl carboxyphosphonate / 3-(Hydrohydroxyphosphoryl)pyruvate (RC02775)

Pathways:
- Phosphonate and phosphinate metabolism (map00440)
- Biosynthesis of secondary metabolites (map01110)

Enzymes:
- carboxyvinyl-carboxyphosphonate phosphorylmutase (EC 2.7.8.23)

Orthologs:
- carboxyvinyl-carboxyphosphonate phosphorylmutase (phpI, K12909)

Comment:
- two-step reaction (see R08868+R08869)

Cross-references:
- RHEA: 14048
